Relations between molecules in a Homo sapiens pathway from INOH.
Pathway Commons derived these pairs by rule from the database's reactions. Any PMIDs belong to those reactions, and may not test the pair. Where INOH names a whole class, such as kinases, every member is listed, tested or not.

Each of D-Fructose 6-phosphate, D-glucopyranose 6-phosphate is consumed under control of GPI.
D-Fructose 6-phosphate is used to produce D-glucopyranose 6-phosphate.
D-glucopyranose 6-phosphate is used to produce D-Fructose 6-phosphate.
GPI controls production of D-Fructose 6-phosphate, D-glucopyranose 6-phosphate.

Genes (1): GPI
Small molecules (2): D-Fructose 6-phosphate; D-glucopyranose 6-phosphate

Pathway: D-Glucose 6-phosphate = D-Fructose 6-phosphate ( Pentose phosphate cycle )